# Cephapirin benzathine (USP)
KEGG drug D07637
Also called: Cefapirin benzathine; Cefa-Dri (TN)

Properties:
Formula: (C17H17N3O6S2)2. C16H20N2
Exact mass: 1086.2744
Mol weight: 1087.28

Efficacy:
Antibacterial, Cell wall biosynthesis inhibitor

Targets:
penicillin binding protein

Pathways of the targets:
Peptidoglycan biosynthesis (ko00550)

Class:
Antibacterial
DG01710  beta-Lactam antibiotic
DG01714  Cephalosporin skeleton group
DG01488  Cephem
DG01774  First-generation cephalosporin

Classification:
Anatomical Therapeutic Chemical (ATC) classification > J ANTIINFECTIVES FOR SYSTEMIC USE > J01 ANTIBACTERIALS FOR SYSTEMIC USE > J01D OTHER BETA-LACTAM ANTIBACTERIALS > J01DB First-generation cephalosporins > J01DB08 Cefapirin
Drug groups > Antibacterial > DG01710  beta-Lactam antibiotic > DG01714  Cephalosporin skeleton group > DG01488  Cephem > DG00553  cephapirin
Drug groups > Antibacterial > DG01774  First-generation cephalosporin > DG00553  cephapirin
Antimicrobials > Antibacterials > Cell wall biosynthesis inhibitor, beta-lactam > First-generation cephalosporin

Comment:
ATC code: J01DB08
Chemical structure group: DG00553

Cross-references:
CAS: 97468-37-6
PubChem: 51091941
LigandBox: D07637
